(2E,6E)-farnesyl-diphosphate diphosphate-lyase (alpha-longipinene-forming)
KEGG reaction R10726

Equation
trans,trans-Farnesyl diphosphate <=> alpha-Longipinene + Diphosphate

Compounds
Diphosphate (C00013, H4P2O7)
trans,trans-Farnesyl diphosphate (C00448, C15H28O7P2)
alpha-Longipinene (C20804, C15H24)

Substrate-product pairs
trans,trans-Farnesyl diphosphate / alpha-Longipinene (RC03262)

Enzymes
alpha-longipinene synthase (EC 4.2.3.80)

Cross-references
RHEA: 31442
